secretory granule
Organism: Homo sapiens
Source: LOCATE, location

Members (54):
- ARSB, BDNF, CAMP, CCR3, CD207, CLC, CMA1, CNTN1, CPA3, CPE, DEFA4, DEFA5, DEFA6, ELANE, GAL, GCK, GHRL, GKN1, GNAL, GNLY, GP2, GZMK, GZMM, HSPD1, IAPP, ICA1, ITGAM, LCN2, NTF3, PAM, PCSK5, PPBP, PRTN3, PTPRN, RAB26, RAB37, RAB3D, RNASE4, RPH3AL, SCAMP1, SCAMP2, SCG3, SCG5, SCGB1A1, SCRG1, SLC30A5, SNAP23, STXBP2, SYT2, TPSAB1
- TPSD1, TPSG1, TRAF7, VWF